Possible Homo sapiens genes, matched automatically to the figure's text: MYD88, MAVS, TBK1, IRF3, IRF5, TYK2, JAK1, STAT1, IRF9
Possible Mus musculus genes, matched automatically to the figure's text: Myd88, Mavs, Tbk1, Irf7, Irf5, Tyk2, Jak1, Stat1, Stat2, Irf9

Caption: Schematic representation of inflammatory pathway used by host cell for antiviral response against viruses. (For interpretation of the references to colour in this figure legend, the reader is referred to the web version of this article.)
Paper: Antiviral strategies targeting host factors and mechanisms obliging +ssRNA viral pathogens. Supreeti Mahajan, et al. Bioorg Med Chem. 2021 Sep 15;46:116356-116356. PMC8349405, F5
Pathway figure: Antiviral strategies targeting host factors and mechanisms obliging +ssRNA viral pathogens
